CARD9: innate immunity interactions
Curated in InnateDB. Organism: Homo sapiens.

- AES interacts with CARD9 (physical association). two hybrid, PMID 25416956
- CARD9 interacts with BCL10 (physical association). coimmunoprecipitation, monocyte, peripheral blood, PMID 11053425; pull down, PMID 11053425; affinity chromatography technology, PMID 11053425
- CARD9 interacts with RAD50 (physical association). bioluminescence resonance energy transfer, epithelial cell, kidney cell line, PMID 24777530; two hybrid, PMID 24777530; coimmunoprecipitation, monocyte, peripheral blood, PMID 24777530; confocal microscopy, dendritic cell, bone marrow-derived dendritic cell, PMID 24777530
- CARD9 physically associates with CARD9 (physical association). coimmunoprecipitation, kidney cell line, PMID 11053425; affinity chromatography technology, PMID 11053425
- CARD9 physically interacts with CSNK2A1 (physical interaction). anti tag coimmunoprecipitation, epithelial cell, cervical cancer cell line, PMID 17936701; enzymatic study, PMID 17936701
- CYBA interacts with CARD9 (physical association). anti bait coimmunoprecipitation, monocyte, peripheral blood, PMID 22423967
- Complex of 3 interactors (physical association). anti bait coimmunoprecipitation, monocyte, peripheral blood, PMID 22423967
- Complex of 3 interactors (physical association). anti tag coimmunoprecipitation, epithelial cell, embryonic kidney cell line, PMID 22423967
- Complex of 3 interactors (physical association). anti tag coimmunoprecipitation, macrophage, ascites, PMID 22423967
- Complex of 4 interactors (physical interaction). gst pull down, PMID 17936701
- Complex of 9 interactors (physical association). anti tag coimmunoprecipitation, monocyte, peripheral blood, PMID 22423967
- KIAA0226 interacts with CARD9 (physical association). anti bait coimmunoprecipitation, monocyte, peripheral blood, PMID 22423967
- NOD2 interacts with CARD9 (physical association). coimmunoprecipitation, epithelial cell, embryonic kidney cell line, PMID 24960071
- NOD2 physically interacts with CARD9 (physical interaction). anti tag coimmunoprecipitation, kidney cell line, PMID 17187069
- Phosphorylation of CARD9 by CSNK2A1 (phosphorylation; CARD9 as enzyme target, CSNK2A1 as enzyme). protein kinase assay, epithelial cell, cervical cancer cell line, PMID 17936701
- RIPK2 physically interacts with CARD9 (physical interaction). anti tag coimmunoprecipitation, kidney cell line, PMID 17187069
- TRIM23 interacts with CARD9 (physical association). two hybrid, PMID 25416956
- VHL physically interacts with CARD9 (physical interaction). coimmunoprecipitation, monocyte, histiocytic lymphoma cell, PMID 17936701; anti tag coimmunoprecipitation, epithelial cell, cervical cancer cell line, PMID 17936701; pull down, PMID 17936701
- YWHAB interacts with CARD9 (physical association). anti bait coimmunoprecipitation, monocyte, peripheral blood, PMID 22423967